Causal activity model. Organism: Homo sapiens.

1. beta-N-acetylglucosaminylglycopeptide beta-1,4-galactosyltransferase activity, enabled by B4GALT4 [PMID 17690104]
   part of: keratan sulfate proteoglycan biosynthetic process [PMID 17690104]

Gene products: B4GALT4

Model: B4GALT4 (HGNC:927)